Pathway: 1-deoxy-D-xylulose 5-phosphate biosynthesis
Organism: Agrobacterium fabrum (strain C58 / ATCC 33970) (Agrobacterium tumefaciens (strain C58))

Class: Metabolic intermediate biosynthesis

Sub-pathway: 1-deoxy-D-xylulose 5-phosphate from D-glyceraldehyde 3-phosphate and pyruvate
Step 1 of 1: 1-deoxy-D-xylulose-5-phosphate synthase, gene dxs (Atu0745), UniProt Q8UHD7, EC 2.2.1.7
  D-glyceraldehyde 3-phosphate + pyruvate + H(+) = 1-deoxy-D-xylulose 5-phosphate + CO2 [RHEA:12605]
  Cofactors: Mg(2+), thiamine diphosphate
  Evidence for the pathway: by sequence model
